Dexchlorpheniramine H1-Antihistamine Action
Source: PathBank, through Pathway Commons. Organism: Homo sapiens.
Genes (8): GNAQ, GNB1, GNG2, HRH1, ITPR1, NFKB1, PLCB1, PRKCB
Small molecules (5): 1,2-diacyl-sn-glycerol; 1-phosphatidyl-1D-myo-inositol 4,5-bisphosphate; 1D-myo-inositol 1,4,5-trisphosphate; calcium(2+); histamine
The pairs below are inferred automatically from reactions and complexes. Any citations are for those, not for the pair itself.

Network:
- histamine affects HRH1 [PMID 2419744, 11238657, 12147327, 16354729, 18360087, 23333628].
- 1-phosphatidyl-1D-myo-inositol 4,5-bisphosphate is consumed under control of PLCB1 [PMID 11672421, 11752597, 15219998, 15343367, 17376402].
- 1-phosphatidyl-1D-myo-inositol 4,5-bisphosphate is used to produce 1D-myo-inositol 1,4,5-trisphosphate [PMID 7486687, 10579907, 11399424, 11672421, 11752597, 13678960 and 5 more]; 1,2-diacyl-sn-glycerol.
- PLCB1 controls production of 1D-myo-inositol 1,4,5-trisphosphate [PMID 1319997, 1328213, 1708307, 2558572, 3144974, 7683662 and 35 more]; 1,2-diacyl-sn-glycerol [PMID 1333955, 1374290, 1376928, 1599430, 1644792, 1705565 and 20 more].
- ITPR1 controls transport of the chemical calcium(2+) [PMID 1693919, 11413485, 12471263, 15545263, 16920709, 17429043 and 5 more].
- Found in complexes with one another: GNAQ, GNB1, GNG2, HRH1 [PMID 7972043, 9238069, 10518015, 15004227, 15782186, 16099817 and 3 more].
- GNAQ interacts with PLCB1 [PMID 11753430, 12193606, 16754659].
- NFKB1 interacts with PRKCB.